EXOC6: pathway-derived functional interactions
Reactome functional interaction network. Organism: Homo sapiens.

- EXOC6 is acted on by [activation, same complex, shared input] RAB11A, RAB8A.
- EXOC6 is acted on by [activation, shared input] RHOQ.
- EXOC6 is acted on by [activation] ARF6, C2CD5, MYH9, MYO5A, RAB10, RAB13, RAB14, RAC1.
- EXOC6 is acted on by [catalysis, same complex, shared input] MYO1C, RALA.
- EXOC6 is functionally linked, without direction, to [same complex, same reaction] CALM3.
- EXOC6 is functionally linked, without direction, to [same complex, shared input] ASAP1, CNGA2, CNGA4, CNGB1, EXOC1, EXOC2, EXOC3, EXOC4, EXOC5, EXOC7, EXOC8, PKD1, RAB11FIP3, RAB3IP, RHO.
- EXOC6 is functionally linked, without direction, to [shared input] TRIP10.